EPO: innate immunity interactions
Curated in InnateDB. Organism: Homo sapiens.

- EPO physically associates with EPOR (physical association). x-ray crystallography, PMID 21889455